Organism: Pseudomonas aeruginosa PAO1
Location: Cytoplasmic
General function: carbohydrate metabolic process
Specific function: catalytic activity, cation binding, transferase activity, transferring glycosyl groups, hydrolase activity, hydrolyzing O-glycosyl compounds

Gene Ontology
Function: catalytic activity; cation binding; transferase activity, transferring glycosyl groups; hydrolase activity, hydrolyzing O-glycosyl compounds
Process: carbohydrate metabolic process

Protein: conserved hypothetical protein (PA2151)